4-coumarate--CoA ligase (4-coumarate--CoA ligase 1, 4CL1, UniProt Q42524)

Organism: Arabidopsis thaliana
EC: 6.2.1.12

Reactions catalysed:
Adenosine triphosphate + 4-Hydroxycinnamic acid + Coenzyme A => Adenosine monophosphate + Pyrophosphate + Coumaroyl-CoA
Adenosine triphosphate + trans-Cinnamic acid + Coenzyme A => Adenosine monophosphate + Diphosphoric acid + Cinnamoyl-CoA
Adenosine triphosphate + 3,4-Dihydroxy-trans-cinnamate + Coenzyme A => Adenosine monophosphate + Diphosphoric acid + Caffeoyl-CoA
Adenosine triphosphate + trans-Ferulic acid + Coenzyme A => Adenosine monophosphate + Diphosphoric acid + Feruloyl-CoA
3-(3,4-Dihydroxy-5-methoxy)-2-propenoic acid + Coenzyme A + Adenosine triphosphate => 5-Hydroxyferuloyl-CoA + Adenosine monophosphate + Diphosphoric acid
Adenosine triphosphate + Sinapic acid + Coenzyme A => Adenosine monophosphate + Diphosphoric acid + Sinapoyl-CoA

Function:
Produces CoA thioesters of a variety of hydroxy- and methoxy-substituted cinnamic acids, which are used to synthesize several phenylpropanoid-derived compounds, including anthocyanins, flavonoids, isoflavonoids, coumarins, lignin, suberin and wall-bound phenolics.